DCAF6: innate immunity interactions
Curated in InnateDB. Organism: Homo sapiens.

- DCAF6 interacts with CUL4A (physical association). affinity chromatography technology, PMID 16964240; affinity chromatography technology, PMID 21145461; affinity chromatography technology, PMID 19295130; anti tag coimmunoprecipitation, epithelial cell, embryonic kidney cell line, PMID 21145461